Riboflavin biosynthesis in Escherichia coli (strain SMS-3-5 / SECEC)

Class: Cofactor biosynthesis

Sub-pathway: 2-hydroxy-3-oxobutyl phosphate from D-ribulose 5-phosphate
Step 1 of 1: 3,4-dihydroxy-2-butanone 4-phosphate synthase, gene ribB (EcSMS35_3339), UniProt B1LF38, EC 4.1.99.12
  D-ribulose 5-phosphate = (2S)-2-hydroxy-3-oxobutyl phosphate + formate + H(+) [RHEA:18457]
  Cofactors: Mg(2+), Mn(2+)
  Evidence for the pathway: by sequence model

Sub-pathway: 5-amino-6-(D-ribitylamino)uracil from GTP
Step 1 of 4: GTP cyclohydrolase-2, gene ribA (EcSMS35_1852), UniProt B1LH12, EC 3.5.4.25
  GTP + 4 H2O = 2,5-diamino-6-hydroxy-4-(5-phosphoribosylamino)-pyrimidine + formate + 2 phosphate + 3 H(+) [RHEA:23704]
  Cofactors: Zn(2+)
  Evidence for the pathway: by sequence model

Sub-pathway: riboflavin from 2-hydroxy-3-oxobutyl phosphate and 5-amino-6-(D-ribitylamino)uracil
Step 1 of 2: 6,7-dimethyl-8-ribityllumazine synthase, gene ribH (EcSMS35_0451), UniProt B1LJG5, EC 2.5.1.78
  (2S)-2-hydroxy-3-oxobutyl phosphate + 5-amino-6-(D-ribitylamino)uracil = 6,7-dimethyl-8-(1-D-ribityl)lumazine + phosphate + 2 H2O + H(+) [RHEA:26152]
  Evidence for the pathway: by sequence model
